Ligand: Palmitoylethanolamide
Organism: Homo sapiens

Receptors in cell-cell communication lists:
- CNR2 (Cannabinoid receptor 2): listed by MetaLinksDB; metabolite activation; score 897
- GPR119 (Glucose-dependent insulinotropic receptor): listed by MetaLinksDB; metabolite activation
- GPR55 (G protein-coupled receptor 55): listed by MetaLinksDB; metabolite activation